# N-formyl-L-aspartate amidohydrolase
KEGG reaction R00526

Equation
N-Formyl-L-aspartate + H2O <=> Formate + L-Aspartate

Compounds
- H2O (C00001, H2O)
- L-Aspartate (C00049, C4H7NO4)
- Formate (C00058, CH2O2)
- N-Formyl-L-aspartate (C01044, C5H7NO5)

Substrate-product pairs
- L-Aspartate / N-Formyl-L-aspartate (RC00165)
- Formate / N-Formyl-L-aspartate (RC00323)

Pathways
- Histidine metabolism (map00340)
- Glyoxylate and dicarboxylate metabolism (map00630)
- Metabolic pathways (map01100)

Enzymes
- aspartoacylase (EC 3.5.1.15)
- formylaspartate deformylase (EC 3.5.1.8)

Orthologs
- aspartoacylase (ASPA, aspA, K01437): human ASPA, ACY3

Cross-references
- RHEA: 22043
